Cyp7b1, cytochrome P450, family 7, subfamily b, polypeptide 1 (Mus musculus)

Lipid-related gene in the LIPID MAPS Proteome Database (LMP000434). Gene ID 13123. UniProt Q3USU4.

Synonyms: AW261589; D3Ertd552e; hct-1
Map Location: 3 A1 3 4.98 cM
Cofactor: Note=Heme group. {ECO:0000256 PIRNR:PIRNR000047, ECO:0000256 PIRSR:PIRSR000047-1};
Similarity: Belongs to the cytochrome P450 family.
Subcellular Location: Endoplasmic reticulum membrane .
GO function: heme binding (IEA); iron ion binding (IEA); monooxygenase activity (IEA); oxidoreductase activity, acting on paired donors, with incorporation or reduction of molecular oxygen (IEA)
GO process: negative regulation of intracellular estrogen receptor signaling pathway (IMP); positive regulation of epithelial cell proliferation (IMP); prostate gland epithelium morphogenesis (IMP)
GO component: endoplasmic reticulum membrane (IEA)
Domains: Cytochrome P450; Cytochrome P450, E-class, group IV; Cytochrome P450, cholesterol 7-alpha-monooxygenase-type